Organism: Homo sapiens
Source: CancerGeneCensus, tumour types germline

Members (3):
SDHB, SDHC, SDHD

Category: paraganglioma;pheochromocytoma